Pathway: hydrogen sulfide biosynthesis
Organism: Escherichia coli (strain SE11)

Class: Sulfur metabolism

Sub-pathway: sulfite from sulfate
Step 1 of 3: Sulfate adenylyltransferase subunit 2, gene cysD (ECSE_3004), UniProt B6I6E2, EC 2.7.7.4
  sulfate + ATP + H(+) = adenosine 5'-phosphosulfate + diphosphate [RHEA:18133]
  Evidence for the pathway: by sequence model
Step 1 of 3: Sulfate adenylyltransferase subunit 1, gene cysN (ECSE_3003), UniProt B6I6E1, EC 2.7.7.4
  sulfate + ATP + H(+) = adenosine 5'-phosphosulfate + diphosphate [RHEA:18133]
  Function: With CysD forms the ATP sulfurylase (ATPS) that catalyzes the adenylation of sulfate producing adenosine 5'-phosphosulfate (APS) and diphosphate, the first enzymatic step in sulfur assimilation pathway. APS synthesis involves the formation of a high-energy phosphoric-sulfuric acid anhydride bond driven by GTP hydrolysis by CysN coupled to ATP hydrolysis by CysD.
  Evidence for the pathway: by sequence model
Step 2 of 3: Adenylyl-sulfate kinase, gene cysC (ECSE_3002), UniProt B6I6E0, EC 2.7.1.25
  adenosine 5'-phosphosulfate + ATP = 3'-phosphoadenylyl sulfate + ADP + H(+) [RHEA:24152]
  Evidence for the pathway: by sequence model
Step 3 of 3: Phosphoadenosine 5'-phosphosulfate reductase, gene cysH (ECSE_3018), UniProt B6I6F6, EC 1.8.4.8
  [thioredoxin]-disulfide + sulfite + adenosine 3',5'-bisphosphate + 2 H(+) = [thioredoxin]-dithiol + 3'-phosphoadenylyl sulfate [RHEA:11724]
  Location: Cytoplasm
  Evidence for the pathway: by sequence model

Sub-pathway: hydrogen sulfide from sulfite (NADPH route)
Step 1 of 1: Sulfite reductase [NADPH] hemoprotein beta-component, gene cysI (ECSE_3019), UniProt B6I6F7, EC 1.8.1.2
  hydrogen sulfide + 3 NADP(+) + 3 H2O = sulfite + 3 NADPH + 4 H(+) [RHEA:13801]
  Cofactors: siroheme, [4Fe-4S] cluster
  Evidence for the pathway: by sequence model
